Reactions with no subsystem in Geobacter sulfurreducens PCA
Subsystem of Published model iJS747, a genome-scale metabolic model of Geobacter sulfurreducens PCA. It holds 142 reactions and 147 genes.

1. 4-hydroxybenzoyl-CoA thioesterase
   4hbcoa + h2o <=> 4hbz + coa + h  (cytoplasm)
   Genes: GSU3461

2. adenosylcobyric acid synthase
   adcobdam + 4 atp + 4 gln-L + 4 h2o => adcobhex + 4 adp + 4 glu-L + 4 h + 4 pi  (cytoplasm)
   Genes: GSU2992

3. adenosylcobinamide-phosphate synthase
   1ap2ol + adcobhex => adcoba + h2o  (cytoplasm)
   Genes: GSU2990

4. Adenosyl cobinamide kinase
   adcoba + atp => adcobap + adp + h  (cytoplasm)
   Genes: GSU3010

5. aspartate transaminase
   akg + asp-L <=> glu-L + oaa  (cytoplasm)
   Genes: GSU0084 or GSU1061 or GSU1242 or GSU0162

6. glutamate dehydrogenase (NAD)
   glu-L + h2o + nad <=> akg + h + nadh + nh4  (cytoplasm)
   Genes: GSU1564

7. 2-oxoglutarate dehydrogenase
   akg + coa + nad => co2 + nadh + succoa  (cytoplasm)
   Genes: GSU2588 or GSU2448 or GSU2449 or GSU2446

8. acetate CoA-transferase
   ac + succoa => accoa + succ  (cytoplasm)
   Genes: GSU0174 or GSU0490

9. Acetyl-CoA:[acyl-carrier-protein] S-acetyltransferase
   ACP + accoa => acACP + coa  (cytoplasm)
   Genes: GSU0290 or GSU1601

10. Acyl-[acyl-carrier-protein]:malonyl-[acyl-carrier-protein] C-acyltransferase (decarboxylating)
   acACP + h + malACP => ACP + actACP + co2  (cytoplasm)
   Genes: GSU0460 or GSU0290 or GSU0459 or GSU1601 or GSU1605

11. Malonyl-CoA:[acyl-carrier-protein] S-malonyltransferase
   ACP + malcoa => coa + malACP  (cytoplasm)
   Genes: GSU1602 or GSU0240

12. Butyryl-[acyl-carrier protein]:malonyl-[acyl-carrier-protein]C-acyltransferase (decarboxylating)
   butACP + h + malACP => 3oxhACP + ACP + co2  (cytoplasm)
   Genes: GSU0460 or GSU0290 or GSU0459 or GSU1601 or GSU1605

13. (3R)-3-Hydroxyhexanoyl-[acyl-carrier-protein]:NADP+ oxidoreductase
   3oxhACP + h + nadph => 3hhACP + nadp  (cytoplasm)
   Genes: GSU1603 or GSU0461

14. (3R)-3-Hydroxybutanoyl-[acyl-carrier-protein] hydro-lyase
   3hhACP => 2theACP + h2o  (cytoplasm)
   Genes: GSU0458 or GSU2265

15. Hexanoyl-[acyl-carrier protein]:malonyl-CoA C-acyltransferase
   2theACP + h + nadh => hexACP + nad  (cytoplasm)
   Genes: GSU1008

16. Hexanoyl-[acyl-carrier protein]:malonyl-[acyl-carrier-protein] C-acyltransferase
   h + hexACP + malACP => 3oxocACP + ACP + co2  (cytoplasm)
   Genes: GSU0460 or GSU0459 or GSU1605

17. (3R)-3-Hydroxyoctanoyl-[acyl-carrier-protein]:NADP+ oxidoreductase
   3oxocACP + h + nadph => 3hocACP + nadp  (cytoplasm)
   Genes: GSU1603 or GSU0461

18. ((3R)-3-Hydroxybutanoyl-[acyl-carrier-protein] hydro-lyase
   3hocACP => 2toceACP + h2o  (cytoplasm)
   Genes: GSU0458 or GSU2265

19. Octanoyl-[acyl-carrier protein]:malonyl-CoA C-acyltransferase
   2toceACP + h + nadh => nad + octACP  (cytoplasm)
   Genes: GSU1008

20. Octanoyl-[acyl-carrier protein]:malonyl-[acyl-carrier-protein]   C-acyltransferase (decarboxylating)
   h + malACP + octACP => 3oxdeACP + ACP + co2  (cytoplasm)
   Genes: GSU0460 or GSU0459 or GSU1605

21. (3R)-3-Hydroxydecanoyl-[acyl-carrier-protein]:NADP+ oxidoreductase
   3oxdeACP + h + nadph => 3hdeACP + nadp  (cytoplasm)
   Genes: GSU1603 or GSU0461

22. (3R)-3-Hydroxybutanoyl-[acyl-carrier-protein] hydro-lyase
   3hdeACP => 2tdeACP + h2o  (cytoplasm)
   Genes: GSU0458 or GSU2265

23. Decanoyl-[acyl-carrier protein]:malonyl-CoA  C-acyltransferase
   2tdeACP + h + nadh => decACP + nad  (cytoplasm)
   Genes: GSU1008

24. Decanoyl-[acyl-carrier protein]:malonyl-[acyl-carrier-protein] C-acyltransferase
   decACP + h + malACP => 3oxddACP + ACP + co2  (cytoplasm)
   Genes: GSU0460 or GSU0459 or GSU1605

25. 3R)-3-Hydroxydodecanoyl-[acyl-carrier-protein]:NADP+ oxidoreductase
   3oxddACP + h + nadph => 3hddACP + nadp  (cytoplasm)
   Genes: GSU1603 or GSU0461

26. (3R)-3-Hydroxybutanoyl-[acyl-carrier-protein] hydro-lyase
   3hddACP => 2tddACP + h2o  (cytoplasm)
   Genes: GSU0458 or GSU2265

27. Dodecanoyl-[acyl-carrier protein]: malonyl-CoA  C-acyltransferase
   2tddACP + h + nadh => ddcaACP + nad  (cytoplasm)
   Genes: GSU1008

28. Dodecanoyl-[acyl-carrier-protein]:malonyl-[acyl-carrier-protein]  C-acyltransferase
   ddcaACP + h + malACP => 3oxtdACP + ACP + co2  (cytoplasm)
   Genes: GSU0460 or GSU0459 or GSU1605

29. 3R)-3-Hydroxytetradecanoyl-[acyl-carrier-protein]:NADP+ oxidoreductase
   3oxtdACP + h + nadph => 3htdACP + nadp  (cytoplasm)
   Genes: GSU1603 or GSU0461

30. (3R)-3-Hydroxypalmitoyl-[acyl-carrier-protein] hydro-lyase
   3htdACP => h2o + tdeACP  (cytoplasm)
   Genes: GSU0458 or GSU2265

31. Oleoyl-[acyl-carrier-protein] hydrolase
   h2o + nadph + tdeACP => ACP + nadp + ttdca  (cytoplasm)

32. UDP-2,3-bis(3-hydroxytetradecanoyl)glucosamine  acyl transferase
   ACP + h + u23ga <=> 3htdACP + u3hga  (cytoplasm)
   Genes: GSU2266

33. acyl-[acyl-carrier-protein]-UDP-N-acetylglucosamine O-acyltransferase
   3htdACP + uacgam => ACP + u3aga  (cytoplasm)
   Genes: GSU2264 or GSU0999

34. Biomass composition model for GS based on Final Data
   0.0222841 26dap-M + 0.0177014 3pg + 0.021846 akg + 0.0222841 ala-D + 0.372353 ala-L + 0.201577 arg-L + 0.164274 asn-L + 0.164274 asp-L + 46.7188 atp + 0.000940527 ca2 + 0.0401292 ctp + 0.0624098 cys-L + 0.020714 datp + 0.0207147 dctp + 0.0207147 dgtp + 0.0207147 dttp + 0.00130724 fa1 + 0.0623911 fa3 + 0.00273332 fa4 + 0.011171 fa9 + 0.191964 g3p + 0.0265521 g6p + 0.179339 gln-L + 0.0222841 glu-D + 0.179339 glu-L + 0.4175 gly + 0.925926 glycogen + 0.0646526 gtp + 13.0739 h2o + 0.225998 hdca + 0.276897 hdcea + 0.0645619 his-L + 0.19799 ile-L + 0.221964 k + 0.307028 leu-L + 0.233858 lys-L + 0.104734 met-L + 0.0319779 mg2 + 0.0177014 nad + 0.0566873 nadph + 0.0613934 nh4 + 0.0038623 ocdca + 0.0231144 ocdcea + 0.0177014 pep + 0.126254 phe-L + 0.283818 ppi + 0.150644 pro-L + 0.0177014 r5p + 0.471859 ser-L + 0.172882 thr-L + 0.0387371 trp-L + 0.0213912 ttdca + 0.0939734 tyr-L + 0.0340851 uacgam + 0.0222841 uamr + 0.0118009 udpg + 0.043314 utp + 0.288377 val-L => 46.6663 adp + 46.7052 h + 0.0177014 nadh + 0.056687 nadp + 46.7144 pi  (cytoplasm)

35. Tetradecanoyl-[acyl-carrier protein]:malonyl-CoA  C-acyltransferase
   myrsACP + nad <=> h + nadh + tdeACP  (cytoplasm)
   Genes: GSU1008

36. Tetradecanoyl-[acyl-carrier-protein]:malonyl-[acyl-carrier-protein]  C-acyltransferase
   h + malACP + myrsACP => 3oxhdACP + ACP + co2  (cytoplasm)
   Genes: GSU0460 or GSU0459 or GSU1605

37. (3R)-3-Hydroxypalmitoyl-[acyl-carrier-protein]:NADP+ oxidoreductase
   3oxhdACP + h + nadph => 3hpaACP + nadp  (cytoplasm)
   Genes: GSU1603 or GSU0461

38. (3R)-3-Hydroxypalmitoyl-[acyl-carrier-protein] hydro-lyase
   3hpaACP => h2o + hdeACP  (cytoplasm)
   Genes: GSU0458 or GSU2265

39. Oleoyl-[acyl-carrier-protein] hydrolase
   h2o + hdeACP + nadph => ACP + hdca + nadp  (cytoplasm)

40. Hexadecanoyl-[acyl-carrier protein]:malonyl-CoA  C-acyltransferase
   nad + palmACP <=> h + hdeACP + nadh  (cytoplasm)
   Genes: GSU1008

41. Hexadecanoyl-[acyl-carrier-protein]:malonyl-[acyl-carrier-protein]  C-acyltransferase
   h + malACP + palmACP => 3oxocdacp + ACP + co2  (cytoplasm)
   Genes: GSU0460 or GSU0459 or GSU1605

42. (3R)-3-Hydroxyoctadecanoyl-[acyl-carrier-protein]:NADP+ oxidoreductase
   3oxocdacp + h + nadph => 3hocdacp + nadp  (cytoplasm)
   Genes: GSU1603 or GSU0461

43. (3R)-3-Hydroxyoctadecanoyl-[acyl-carrier-protein] hydro-lyase
   3hocdacp => 2tocdACP + h2o  (cytoplasm)
   Genes: GSU0458 or GSU2265

44. Octadecanoyl-[acyl-carrier protein]:malonyl-CoA  C-acyltransferase
   2tocdACP + h + nadh => nad + ocdACP  (cytoplasm)
   Genes: GSU1008

45. Oleoyl-[acyl-carrier-protein] hydrolase
   h2o + ocdACP => ACP + h + ocdca  (cytoplasm)

46. (3R)-3-Hydroxybutanoyl-[acyl-carrier protein]:NADP+ oxidoreductase
   actACP + h + nadph => 3hbACP + nadp  (cytoplasm)
   Genes: GSU1603 or GSU0461

47. (3R)-3-Hydroxybutanoyl-[acyl-carrier-protein] hydro-lyase
   3hbACP => 2beACP + h2o  (cytoplasm)
   Genes: GSU0458 or GSU2265

48. Butyryl-[acyl-carrier protein]:malonyl-CoA C-acyltransferase
   2beACP + h + nadh => butACP + nad  (cytoplasm)
   Genes: GSU1008

49. apolipoprotein N-acyl transferase
   accoa + h2o + thdp <=> acamoxm + coa  (cytoplasm)
   Genes: GSU2281

50. Acetyl-CoA:L-homoserine O-acetyltransferase
   accoa + hom-L <=> achms + coa  (cytoplasm)
   Genes: GSU2462

51. O-Acetyl-L-homoserine acetate-lyase (adding methanethiol)
   achms + h2s <=> ac + hcys-L  (cytoplasm)
   Genes: GSU2425 or GSU1183

52. phosphoenolpyruvate carboxykinase (GTP)
   gtp + oaa => co2 + gdp + pep  (cytoplasm)
   Genes: GSU3385

53. 3-deoxy-D-arabino-heptulosonate 7-phosphate synthetase
   e4p + h2o + pep => 2dda7p + pi  (cytoplasm)
   Genes: GSU3333 or GSU3142 or GSU2291

54. adenylosuccinate lyase
   dcamp => amp + fum  (cytoplasm)
   Genes: GSU1632

55. adenylosuccinate lyase
   25aics => aicar + fum  (cytoplasm)
   Genes: GSU1632

56. anthranilate synthase
   chor + gln-L => anth + glu-L + h + pyr  (cytoplasm)
   Genes: GSU2382 or GSU2383

57. adenosine 5'-phosphosulfate reductase;
   aps + trdrd <=> amp + 2 h + so3 + trdox  (cytoplasm)
   Genes: GSU1716

58. 3-Fumarylpyruvate acylhydrolase
   3fpyr + h2o => fum + h + pyr  (cytoplasm)
   Genes: GSU0585

59. Biotin synthase
   dtbt + 2 s => btn + h2s + h  (cytoplasm)
   Genes: GSU1584

60. Carboxynorspermidine decarboxylase
   2cddin + nad => 56dhin + co2 + nadh  (cytoplasm)
   Genes: GSU2538

61. cob(II)yrinic acid a,c-diamide reductase
   2 co2dam + nadh => 2 co1dam + h + nad  (cytoplasm)

62. creatininase
   crtn + h2o => creat  (cytoplasm)
   Genes: GSU1722

63. dCMP deaminase
   dcmp + h2o + h => dump + nh4  (cytoplasm)
   Genes: GSU1686

64. dCMP deaminase (CMP)
   cmp + h2o + h => nh4 + ump  (cytoplasm)
   Genes: GSU1686

65. dGTPase
   dgtp + h2o => dgsn + pppi  (cytoplasm)
   Genes: GSU1246

66. dihydrofolate reductase
   fol + h + 2 nadph <=> 2 nadp + thf  (cytoplasm)
   Genes: GSU0571

67. glycine hydroxymethyltransferase
   ser-L + thf <=> gly + h2o + mlthf  (cytoplasm)
   Genes: GSU1607

68. 5,10-methylenetetrahydrofolate reductase (NADP)
   2 h + mlthf + nadph => 5mthf + nadp  (cytoplasm)
   Genes: GSU2974 or GSU0860

69. dihydroorotate dehydrogenase
   dhor-S + mqn7 <=> mql7 + orot  (cytoplasm)
   Genes: GSU1756 and GSU1755

70. dihydropteroate synthase
   2ahhmp + 4abz => dhpt + h2o  (cytoplasm)
   Genes: GSU1808

71. 3-dehydroquinate dehydratase
   3dhq <=> 3dhsk + h2o  (cytoplasm)
   Genes: GSU2022

72. shikimate dehydrogenase
   3dhsk + h + nadph <=> nadp + skm  (cytoplasm)
   Genes: GSU1490

73. 3-deoxy-manno-octulosonate cytidylyltransferase
   ctp + kdo => ckdo + ppi  (cytoplasm)
   Genes: GSU1896

74. 3-demethylubiquinone-8 3-O-methyltransferase (ubiquinone 8)
   2omhmb + amet => ahcys + ubq8  (cytoplasm)
   Genes: GSU2437

75. NADH dehydrogenase (ubiquinone-8 )
   h + nadh + ubq8 => nad + ubq8h2  (cytoplasm)
   Genes: GSU0493

76. 1-deoxy-D-xylulose-5-phosphate reductoisomerase
   dxyl5p + h + nadph <=> 2me4p + nadp  (cytoplasm)
   Genes: GSU1915

77. exopolyphosphatase
   h2o + polypi => h + pi  (cytoplasm)
   Genes: GSU1741 or GSU2559

78. fatty-acid--CoA ligase (Iso-C14:0)
   atp + coa + fa1 <=> amp + fa1coa + ppi  (cytoplasm)
   Genes: GSU1677 or GSU1103 or GSU0229

79. fatty-acid--CoA ligase (anteiso-C15:0)
   atp + coa + fa4 <=> amp + fa4coa + ppi  (cytoplasm)
   Genes: GSU1677 or GSU1103 or GSU0229

80. fatty-acid--CoA ligase (Iso-C15:0)
   atp + coa + fa3 <=> amp + fa3coa + ppi  (cytoplasm)
   Genes: GSU1677 or GSU1103 or GSU0229

81. fatty-acid--CoA ligase (Iso-C16:0)
   atp + coa + fa6 <=> amp + fa6coa + ppi  (cytoplasm)
   Genes: GSU1677 or GSU1103 or GSU0229

82. fatty-acid--CoA ligase (Iso-C16:1)
   atp + coa + fa5 <=> amp + fa5coa + ppi  (cytoplasm)
   Genes: GSU1677 or GSU1103 or GSU0229

83. fatty-acid--CoA ligase (hexadecenoate)
   atp + coa + hdcea => amp + hdcoa + ppi  (cytoplasm)
   Genes: GSU1677 or GSU1103 or GSU0229

84. fatty-acid--CoA ligase (anteiso-C17:0)
   atp + coa + fa12 <=> amp + fa12coa + ppi  (cytoplasm)
   Genes: GSU1677 or GSU1103 or GSU0229

85. fatty-acid--CoA ligase (Iso-C17:0)
   atp + coa + fa11 <=> amp + fa11coa + ppi  (cytoplasm)
   Genes: GSU1677 or GSU1103 or GSU0229

86. fatty-acid--CoA ligase (anteiso-C17:1)
   atp + coa + fa10 <=> amp + fa10coa + ppi  (cytoplasm)
   Genes: GSU1677 or GSU1103 or GSU0229

87. fatty-acid--CoA ligase (Iso-C17:1)
   atp + coa + fa9 <=> amp + fa9coa + ppi  (cytoplasm)
   Genes: GSU1677 or GSU1103 or GSU0229

88. glucose 1-dehydrogenase (NADP)
   glc-D + nadp => g15lac + h + nadph  (cytoplasm)
   Genes: GSU0696

89. glyceraldehyde-3-phosphate dehydrogenase (NADP)
   g3p + h2o + nadp => 3pg + 2 h + nadph  (cytoplasm)
   Genes: GSU1108

90. GDPmannose 4,6-dehydratase
   gdpman => gdpddm + h2o  (cytoplasm)
   Genes: GSU0626

91. glutamine synthetase (uaagmda)
   atp + nh4 + uaagmda => adp + h + pi + uaagtmda  (cytoplasm)
   Genes: GSU1835

92. glutaminyl-tRNA synthase (glutamine-hydrolysing)
   atp + gln-L + glutrna + h2o => adp + glntrna + glu-L + h + pi  (cytoplasm)
   Genes: GSU3380 and GSU3381 and GSU3383

93. glycolate oxidase
   glyclt + o2 => glx + h2o2  (cytoplasm)
   Genes: (GSU1624 and GSU1623) or (GSU3297 and GSU3296)

94. L-glutamate 5-semialdehyde dehydrogenase
   glu5sa + h2o + nad => glu-L + 2 h + nadh  (cytoplasm)
   Genes: GSU3395

95. glutathione peroxidase
   2 gthrd + h2o2 => gthox + 2 h2o  (cytoplasm)
   Genes: GSU0352

96. guanine phosphoribosyltransferase
   gua + prpp <=> gmp + ppi  (cytoplasm)
   Genes: GSU1017

97. trans-heptaprenyltranstransferase
   hepdp + ipdp => octdp + ppi  (cytoplasm)
   Genes: GSU1317

98. 2-hydroxyglutaryl-CoA dehydratase
   2hglucoa <=> gcoa + h2o  (cytoplasm)
   Genes: GSU2519 and GSU2944

99. 3-hydroxyisobutyrate dehydrogenase
   3hmp + nad => h + mmalsa-R + nadh  (cytoplasm)
   Genes: GSU1451 or GSU1372

100. 1-pyrroline-5-carboxylate dehydrogenase
   Lhpro + fad => 1p3h5c + fadh2 + h  (cytoplasm)
   Genes: GSU3395

101. dITP pyrophosphatase
   ditp + h2o => dimp + ppi  (cytoplasm)
   Genes: GSU1794

102. malic enzyme (NAD)
   mal-L + nad => co2 + nadh + pyr  (cytoplasm)
   Genes: GSU2308

103. 2-methylisocitrate hydratase
   2mcacn + h2o => micit  (cytoplasm)
   Genes: GSU0846 or GSU1660 or GSU2445

104. N-acylneuraminate cytidylyltransferase (acetyl)
   acnam + ctp => cmpacna + ppi  (cytoplasm)
   Genes: GSU1972

105. nicotinate-nucleotide adenylyltransferase
   atp + h + nicrnt => dnad + ppi  (cytoplasm)
   Genes: GSU3210

106. nicotinate-nucleotide-dimethylbenzimidazole phosphoribosyltransferase
   ribflv => dmbzid + unknown1  (cytoplasm)
   Genes: GSU3009

107. phosphatidate cytidylyltransferase
   12dag3p + ctp + h => cdpdag + ppi  (cytoplasm)
   Genes: GSU1916

108. CDPdiacylglycerol:sn-glycerol-3-phosphate 3-phosphatidyltransferase
   cdpdag + glyc3p => cmp + h + pglyp  (cytoplasm)
   Genes: GSU1825

109. Phosphatidylglycerophosphate phosphohydrolase
   h2o + pglyp => pgly + pi  (cytoplasm)
   Genes: GSU0142

110. cardiolipin synthetase
   cdpdag + pgly => cdlp + cmp + h  (cytoplasm)
   Genes: GSU3384 or GSU3372 or GSU0482

111. CDPdiacylglycerol-serine O-phosphatidyltransferase
   cdpdag + ser-L => cmp + h + ps  (cytoplasm)
   Genes: GSU1907

112. phosphatidylserine decarboxylase
   h + ps => co2 + psetha  (cytoplasm)
   Genes: GSU1908

113. phosphonoacetate hydrolase
   h2o + ppac => ac + pi  (cytoplasm)
   Genes: GSU3438

114. Propionate kinase
   adp + ppap <=> atp + ppa  (cytoplasm)
   Genes: GSU2707 or GSU3448

115. polyphosphate kinase
   atp + ppi => adp + pppi  (cytoplasm)
   Genes: GSU3323

116. Poly sulfide formation (first step)
   h2s + s <=> ss  (extracellular)

117. alpha-ribazole-5-phosphatase
   5prdmbz + h2o => pi + rdmbzi  (cytoplasm)
   Genes: GSU3007

118. cobalamin-5'-phosphate synthase
   adgcoba + rdmbzi => cobamcoa + gmp + h  (cytoplasm)
   Genes: GSU3008

119. selenocysteine lyase
   dtt_rd + scys-L => H2Se + ala-L + dtt_ox + h  (cytoplasm)
   Genes: GSU1868

120. selenide, water dikinase
   H2Se + atp + h2o => amp + h + pi + sepi  (cytoplasm)
   Genes: GSU0607

121. 8-amino-7-oxononanoate synthase
   ala-L + h + pmcoa <=> 8aonn + co2 + coa  (cytoplasm)
   Genes: GSU2629

122. adenosylmethionine-8-amino-7-oxononanoate transaminase
   8aonn + amet <=> amob + dann  (cytoplasm)
   Genes: GSU1582

123. L-seryl-tRNA selenium transferase
   selnp + sertrna => h + pi + selcystrna  (cytoplasm)
   Genes: GSU3369

124. superoxide dismutase
   2 h + 2 o2- => h2o2 + o2  (cytoplasm)
   Genes: GSU1158

125. squalene hopene cyclase
   sql => dplpt  (cytoplasm)
   Genes: GSU3061 or GSU0688

126. squalene hopene cyclase
   h2o + sql => 22hop  (cytoplasm)
   Genes: GSU3061 or GSU0688

127. ATP:2,3,2',3'-tetrakis(3-hydroxytetradecanoyl)-D-glucosaminyl-beta-             $D-1,6-glucosaminyl-beta-phosphate 4-O'-phosphotransferase
   atp + h2o + lipidA => adp + h + lipid4 + pi  (cytoplasm)
   Genes: GSU2258

128. transaldolase
   g3p + s7p <=> e4p + f6p  (cytoplasm)
   Genes: GSU2977

129. NAD-dependent threonine 4-phosphate dehydrogenase
   nad + phthr => amopbut-L + h + nadh  (cytoplasm)
   Genes: GSU0115

130. L-allo-threonine aldolase
   thr-LA => acald + gly  (cytoplasm)
   Genes: GSU3162

131. XTP pyrophosphatase
   h2o + xtp => h + ppi + xmp  (cytoplasm)
   Genes: GSU1794

132. carbon-monoxide dehydrogenase
   co + fdxo-4:2 + h2o => co2 + fdxr-4:2 + 2 h  (cytoplasm)
   Genes: GSU2097 and GSU2098

133. nitrogenase
   16 atp + 4 fdxr-4:2 + 16 h2o + n2 => 16 adp + 4 fdxo-4:2 + h2 + 6 h + 2 nh4 + 16 pi  (cytoplasm)
   Genes: (GSU2819 and GSU2821 and GSU2820) or (GSU2804 and GSU2805 and GSU2806)

134. Oxygen Independent coproporphyrinogen-III oxidase
   2 amet + cpppg3 + 2 fdxo-4:2 + 2 nadph => 2 co2 + 2 dad-5 + 2 fdxr-4:2 + 2 h + 2 met-L + 2 nadp + pppg9  (cytoplasm)
   Genes: GSU0030 or GSU2227 or GSU3059

135. L-methionine S-oxide reductase (H2O2)
   h2o2 + met-L => h2o + metox  (cytoplasm)
   Genes: GSU3161

136. L-methionine-S-oxide reductase (trdrd)
   metox + trdrd => h2o + met-L + trdox  (cytoplasm)
   Genes: GSU3161

137. hydrogen dehydrogenase
   h2 + nad => h + nadh  (cytoplasm)
   Genes: (GSU2422 and GSU2419 and GSU2420 and GSU2418) or (GSU2722 and GSU2718 and GSU2720 and GSU2721 and GSU2719)

138. cytochrome-c peroxidase
   2 focytcc + h2o2 + 2 h => 2 ficytcc + 2 h2o  (cytoplasm)
   Genes: GSU0466 or GSU2813

139. isoquinoline 1-oxidoreductase
   2 ficytcc + h2o + iqnl <=> 2 focytcc + 2 h + iqnln  (cytoplasm)
   Genes: GSU0201 and GSU0200

140. nitrite reductase
   6 focytcc + 8 h + no2 => 6 ficytcc + 2 h2o + nh4  (cytoplasm)
   Genes: GSU3154 and GSU3155

141. pyrroline-5-carboxylate reductase
   1pyr5c + 2 h + nadph => nadp + pro-L  (cytoplasm)
   Genes: GSU2541

142. proline oxidase
   fad + pro-L => 1pyr5c + fadh2 + h  (cytoplasm)
   Genes: GSU3395